MNXR153517: Fructose-bisphosphate aldolase

Reaction: beta-D-fructose 1,6-bisphosphate + 2 H(+) = glyceraldehyde 3-phosphate + dihydroxyacetone phosphate
Mass and charge balanced.
EC numbers: 4.1.2.13 (fructose-bisphosphate aldolase)

The same reaction in each source database:
- BiGG FBA (Fructose-bisphosphate aldolase): Dihydroxyacetone phosphate + Glyceraldehyde 3-phosphate = D-Fructose 1,6-bisphosphate
- BiGG FBA_h (Fructose-bisphosphate aldolase, chloroplast): Dihydroxyacetone phosphate + Glyceraldehyde 3-phosphate = D-Fructose 1,6-bisphosphate
- BiGG FBAf (Fructose-bisphosphate aldolase, flagellar): Dihydroxyacetone phosphate + Glyceraldehyde 3-phosphate = Beta-D-Fructose 1,6-bisphosphate
- BiGG FBAg (Fructose-bisphosphatealdolase,glycosome): Dihydroxyacetone phosphate + Glyceraldehyde 3-phosphate = D-Fructose 1,6-bisphosphate
- BiGG FBAh (Fructose-bisphosphate aldolase): Dihydroxyacetone phosphate + Glyceraldehyde 3-phosphate = Beta-D-Fructose 1,6-bisphosphate
- BiGG FBAm (Fructose-bisphosphate aldolase, mitochondria): Dihydroxyacetone phosphate + Glyceraldehyde 3-phosphate = Beta-D-Fructose 1,6-bisphosphate
